Olfr1214 (MGI:MGI:3031048)
Organism: Mus musculus
Type: Gene Ontology causal activity model

Annotated activities:
- Or4c109 acts causally upstream of or within sensory perception of smell [sequence alignment: PMID 14611657]
- Or4c109 acts causally upstream of or within G protein-coupled receptor signaling pathway [sequence alignment: PMID 14611657]
- Or4c109 has olfactory receptor activity [sequence alignment: PMID 14611657]
Other statements:
- Or4c109 (located in membrane) [sequence alignment: PMID 14611657]